dTDPglucose (cpd00626) in ModelSEED biochemistry

formula C16H24N2O16P2, charge -2, mass 562.0; SMILES Cc1cn([C@H]2C[C@H](O)[C@@H](COP(=O)([O-])OP(=O)([O-])O[C@H]3O[C@H](CO)[C@@H](O)[C@H](O)[C@H]3O)O2)c(=O)[nH]c1=O; InChIKey YSYKRGRSMLTJNL-URARBOGNSA-L

Synonyms: TDP-glucose; dTDP-D-glucose; dTDP-alpha-D-glucose; dTDP-glucose; dTDP-glucose dianion; dTDP-glucose(2-); thymidine 5'-[3-(alpha-D-glucopyranosyl) diphosphate]; thymidine-5'-diphospho-alpha-D-glucose

KEGG C00842; MetaCyc DTDP-D-GLUCOSE; ChEBI 57477; BiGG dtdpglu

Formed in:
- H+ + Glucose-1-phosphate + TTP <=> PPi + dTDPglucose (rxn01675, EC 2.7.7.24)
- dTDPglucose [outside] <=> dTDPglucose [inside] (rxn29900)
Consumed in:
- dTDPglucose => H2O + dTDP-4-oxo-6-deoxy-D-glucose (rxn01997, EC 4.2.1.46)
- H2O + 2 NADP + dTDPglucose <=> 2 NADPH + 3 H+ + dTDP-D-glucuronate (rxn02137, EC 1.1.1.-)
- dTDPglucose <=> dTDP-galactose (rxn02138, EC 5.1.3.2)
- dTDPglucose + an N-acylsphing-4-enine <=> H+ + dTDP + Glucocerebroside (rxn51718)